MNXR184524: reaction in the MetaNetX namespace

Reaction: paspalicine + Reduced flavin + O2 = paspalinine + Flavin + H2O
Not balanced or not checked.
Compounds:
- paspalicine (MNXM1100334; chebi:181382), C27H31NO3, charge 0, SMILES CC1(C)O[C@@]23CC[C@@]4(C)[C@@H](CC[C@H]5CC6=C(NC7=C6C=CC=C7)[C@@]54C)C2=CC(=O)[C@@H]1O3
- Reduced flavin (MNXM728242; seedM:cpd21035), C12H11N4O2*, charge 0, SMILES [*]N1C2=CC(C)=C(C)C=C2NC2C(=O)NC(=O)N=C21
- O2 (MNXM735438; chebi:15379), O2, charge 0, SMILES O=O
- paspalinine (MNXM1100335; chebi:138862), C27H31NO4, charge 0, SMILES CC1(C)O[C@@]23CC[C@@]4(C)[C@@](O)(CC[C@H]5CC6=C(NC7=CC=CC=C76)[C@@]54C)C2=CC(=O)[C@@H]1O3
- Flavin (MNXM729101; seedM:cpd11630), C12H9N4O2*, charge 0, SMILES [*]N1C2=CC(C)=C(C)C=C2N=C2C(=O)NC(=O)N=C21
- H2O (WATER; mnx:WATER), H2O, charge 0, SMILES [H]O[H]

The same reaction in each source database:
- ModelSEED rxn42285: O2 + Reduced flavin + Paspalicine = H2O + H+ + Flavin + Paspalinine
